7-Methylguanosine 5'-diphosphate (cpd21416) in ModelSEED biochemistry

formula C11H15N5O11P2, charge -2, mass 457.0; SMILES C[n+]1cn([C@@H]2O[C@H](COP(=O)([O-])OP(=O)([O-])O)[C@@H](O)[C@H]2O)c2nc(N)[n-]c(=O)c21; InChIKey SBASPRRECYVBRF-KQYNXXCUSA-L

Synonyms: 7-methyl-5'-O-[(phosphonatooxy)phosphinato]guanosine; 7-methyl-GDP(2-); 7-methylguanosine 5'-diphosphate dianion; 7-methylguanosine-5'-diphosphate; N7-methylguanosine 5'-diphosphate; N(7)-methyl-GDP

KEGG C20183; MetaCyc CPD-13855; ChEBI 63714

Formed in:
- H2O + m7G5-pppR-mRNAs <=> 2 H+ + 7-Methylguanosine 5'-diphosphate + mRNAs-with-5-monophosphate (rxn23193, EC 3.6.1.62)
- H2O + m7G5-pppR-mRNAs <=> 2 H+ + 7-Methylguanosine 5'-diphosphate + 5-P-purine-mRNAs (rxn42345, EC 3.6.1.62)
- H2O + a 5'-end (N(7)-methyl 5'-triphosphoguanosine)-(purine-ribonucleoside) in mRNA <=> 2 H+ + 7-Methylguanosine 5'-diphosphate + a 5'-end phospho (purine-ribonucleoside) in mRNA (rxn50639)
- H2O + a 5'-end (N(7)-methyl 5'-triphosphoguanosine)-adenosine in mRNA <=> 2 H+ + 7-Methylguanosine 5'-diphosphate + a 5'-end phospho-adenosine in mRNA (rxn54948)
- H2O + a 5'-end (N(7)-methyl 5'-triphosphoguanosine)-guanosine in mRNA <=> 2 H+ + 7-Methylguanosine 5'-diphosphate + a 5'-end phospho-guanosine in mRNA (rxn54949)
- H2O + a 5'-end (N(7)-methyl 5'-triphosphoguanosine)-ribonucleoside in mRNA <=> 2 H+ + 7-Methylguanosine 5'-diphosphate + a 5'-end phospho-ribonucleoside in mRNA (rxn56326)
Consumed in:
- H2O + 7-Methylguanosine 5'-diphosphate => Phosphate + H+ + 7-Methylguanosine 5'-phosphate (rxn16717, EC 3.6.1.59)